A mathematical model


Rules and equations
- d(se)/dt = 
- d(si)/dt = 
- (variable not named in the file) = I_ilo + mod(ind, 56) * (I_ihi - I_ilo) / 56
- I_i0 = I_i
- swgt = 0.8 * se + 0.2 * si
- t = time

Functions
- max(x, y) = {x if x > y; otherwise y}
- min(x, y) = {x if x < y; otherwise y}
- heav(x) = {0 if x < 0; 0.5 if x = 0; 1 if x > 0}
- mod(x, y) = {x - y * ceiling(x / y) if x < 0 xor y < 0; otherwise x - y * floor(x / y)}
- sd(x, b) = exp((-b) * (1 - cos(x - 2.5))) * b

Parameters
I_ilo = -0.25; I_ihi = 0.31; I_e = 1; gei = 0.4; gii = 0.15; gee = 0.1; gie = 2; tauz = 50; gz = 0.2; sige = 0.5; sigi = 0.02; taue = 1
taui = 3; b = 100; se = 0; si = 0

Initial assignments
- None = ran(1) * 2 * pi - pi
- None = ran(1) * 2 * pi - pi

This is BatchThetaTonic.ode (SBML model, repository matthiaskoenig/sbmlutils).



XPP model
This model was converted from XPP ode format to SBML using sbmlutils-0.1.5a6.
# Theta neuron network with 50e and 20i cells with all-to-all # connectivity and tonic input to both the e- and i-cells in a # batch format varying across the I_i parameters # # Specifying the low and high values of the range of the parameter par I_ilo=-0.25,I_ihi=0.31 par ind # Equation needed to calculate the specific values of the parameter # based on the low and high values and the step size for the increments !I_i=I_ilo+mod(ind,56)*(I_ihi-I_ilo)/56 # creating auxiliary variable to see what the actual value is aux I_i0=I_i # specify what you want to see in the output files in the order only t,se,I_i0 # # Parameters par I_e=1 par gei=.4,gii=0.15,gee=0.1, gie=2 par tauz=50,gz=.2 par sige=0.5, sigi=.02 par taue=1, taui=3 # #ODEs for e-cells, i-cells and adaptation x[0..49]'=1-cos(x[j])+(1+cos(x[j]))*(I_e-gz*z[j]-gie*si+gee*se+sige*we[j]) z[0..49]'=sd(x[j])-z[j]/tauz y[0..19]'=1-cos(y[j])+(1+cos(y[j]))*(I_i-gii*si+gei*se+sigi*wi[j]) # Synapses se'=sum(0,49)of(sd(shift(x0,i')))/50-se/taue si'=sum(0,19)of(sd(shift(y0,i')))/20-si/taui global 1 x[0..49]-pi {x[j]=-pi} global 1 y[0..19]-pi {y[j]=-pi} # # Initial Conditions x[0..49](0)=ran(1)*2*pi-pi y[0..19](0)=ran(1)*2*pi-pi wiener we[0..49] wiener wi[0..19] sd(x)=exp(-b*(1-cos(x-2.5)))*b par b=100 aux swgt=.8*se+.2*si @ meth=euler, @ total=1400,trans=400,maxstor=1000000 @ dt=0.02,nOut=10 @ xp=t,yp=se,xlo=600,xhi=1200,ylo=0,yhi=.5 # needed for the range set up @ range=1,rangeover=ind,rangelow=0,rangehigh=56,rangestep=56 @ rangereset=yes done
This file has been produced by sbmlutils.
Copyright © 2017 Matthias Koenig
Redistribution and use of any part of this model, with or without modification, are permitted provided that the following conditions are met:
Redistributions of this SBML file must retain the above copyright notice, this list of conditions and the following disclaimer.
Redistributions in a different form must reproduce the above copyright notice, this list of conditions and the following disclaimer in the documentation and/or other materials provided with the distribution.